50S ribosomal protein L28 (rpmB, PA5316)

Organism: Pseudomonas aeruginosa PAO1
Location: Cytoplasmic
General function: translation
Specific function: structural constituent of ribosome